Organism: Homo sapiens

Steps in order:

Step 1: D-myo-inositol (1,4,5)-trisphosphate + ATP → D-myo-inositol (1,3,4,5)-tetrakisphosphate + ADP + H+
D-myo-inositol (1,4,5)-trisphosphate + ATP => D-myo-inositol (1,3,4,5)-tetrakisphosphate + ADP + H+
Compartment: cytosol
Catalysed by: IP3K (ITPKB); activated by Ca2+ | inositol-trisphosphate 3-kinase C (ITPKC); activated by Ca2+ | inositol 1,3,4,6-tetrakisphosphate 5-kinase (IPMK) [nuclear lumen] | IP3K (ITPKA); activated by Ca2+ (EC 2.7.1.127)
PMID: 9374536, 11846419, 11085927, 12223481
Next: step 2

Step 2: D-myo-inositol (1,3,4,5)-tetrakisphosphate + H2O → D-myo-inositol (1,3,4)-trisphosphate + phosphate
D-myo-inositol (1,3,4,5)-tetrakisphosphate + H2O => D-myo-inositol (1,3,4)-trisphosphate + phosphate
Compartment: cytosol
Catalysed by: phosphatidylinositol-4,5-bisphosphate 5-phosphatase, A (INPP5J) | SKIP (INPP5K) | synaptojanin 2 (SYNJ2) | HP51CN (INPP5D); inhibited by p-hydroxymercuribenzoate; inhibited by 2,3-diphosphoglycerate | synaptojanin 1 (SYNJ1) | 5PTASE (INPP5A); activated by Mg2+; inhibited by 2,3-diphosphoglycerate | 5PTASE (INPP5A) | 5PTASE (INPP5B) | SHIP2 (INPPL1) | inositol polyphosphate 5-phosphatase OCRL1 (EC 3.1.3.56)
Where:
  p-hydroxymercuribenzoate = p-hydroxymercuribenzoic acid
PMID: 10753883, 9388224, 8769125, 8552192, 8383126, 1718960, 9824312, 7761412, 10593988
Next: step 3

Step 3: D-myo-inositol (1,3,4)-trisphosphate + ATP → D-myo-inositol (1,3,4,6)-tetrakisphosphate + ADP + H+
ATP + D-myo-inositol (1,3,4)-trisphosphate => ADP + H+ + D-myo-inositol (1,3,4,6)-tetrakisphosphate
Compartment: cytosol
Catalysed by: inositol-polyphosphate kinase/phosphatase (ITPK1) (EC 2.7.1.159)
PMID: 11042108
Next: step 4

Step 4: D-myo-inositol (1,3,4,6)-tetrakisphosphate + ATP → D-myo-inositol (1,3,4,5,6)-pentakisphosphate + ADP + H+
ATP + D-myo-inositol (1,3,4,6)-tetrakisphosphate => ADP + H+ + D-myo-inositol (1,3,4,5,6)-pentakisphosphate
Compartment: cytosol
Catalysed by: inositol 1,3,4,6-tetrakisphosphate 5-kinase (IPMK) [nuclear lumen] (EC 2.7.1.140)
Where:
  D-myo-inositol (1,3,4,5,6)-pentakisphosphate = myo-inositol 1,3,4,5,6-pentakisphosphate
PMID: 12223481
Next: step 5

Step 5: D-myo-inositol (1,3,4,5,6)-pentakisphosphate + ATP → 1D-myo-inositol 1,2,3,4,5,6-hexakisphosphate + ADP + H+
ATP + D-myo-inositol (1,3,4,5,6)-pentakisphosphate => ADP + H+ + 1D-myo-inositol 1,2,3,4,5,6-hexakisphosphate
Compartment: cytosol
Catalysed by: inositol-1,3,4,5,6-pentakisphosphate 2-kinase (IPPK) (EC 2.7.1.158)
PMID: 12084730

Members (15): INPP5A, INPP5B, INPP5D, INPP5J, INPP5K, INPPL1, IPMK, IPPK, ITPK1, ITPKA, ITPKB, ITPKC, OCRL, SYNJ1, SYNJ2

Pathway: 1D-myo-inositol hexakisphosphate biosynthesis II (mammalian)
HumanCyc (Pathway Commons 12) PWY-6362

General Background 1D-myo-inositol 1,2,3,4,5,6-hexakisphosphate (phytate, phytic acid) is one of the most prevalent forms of phosphorylated inositols in the cell, with a total concentration of 15-100 μM (PMID 3426614, 1684044, 8435066). It's cellular distribution is not completely known - some of it is soluble, some is "wall-papered" around membranes, while some is bound to proteins (PMID 9838040). The compound has been proposed to have a number of signaling roles, including regulation of insulin exocytosis (PMID 9114007), regulation of nuclear mRNA export (PMID 10390371, 10683435), binding of the clathrin assembly proteins AP2 and AP3 (PMID 1849645, 1371119), inhibition of clathrin cage assembly (PMID 7814377, 7829485), and inhibition of serine and threonine protein phosphatases that are thought to regulate L-type Ca2+ channels (PMID 9334307). About This Pathway Unlike the phytate biosynthetic pathway found in yeast, which proceeds directly from D-myo-inositol (1,4,5)-trisphosphate by a series of successive phosphorylations (see pwy-6361), the mammalian pathway uses a detour: D-myo-inositol (1,4,5)-trisphosphate is first isomerized to D-myo-inositol (1,3,4)-trisphosphate (via D-myo-inositol (1,3,4,5)-tetrakisphosphate) (PMID 3010126), and further phosphorylation proceeds from there (PMID 15531582). The multiplicity of enzymes that catalyze inositol phosphate transformations and the lack of in vivo studies have made determining the pathway difficult. However, as more in vivo results became available, and as the catalytic efficiencies of the enzymes with different substrates were determined, it became clear that the main tetra-phosphate intermediate in the human pathway is D-myo-inositol (1,3,4,6)-tetrakisphosphate (PMID 12223481), supporting the pathway presented here (PMID 2584198, 15531582).
PMID: 15531582, 2584198